Type: synthetic organic

Targets:
dual specificity tyrosine phosphorylation regulated kinase 1A [DYRK1A] (inhibitor, inhibition; pIC50 9.8; human; PMID 24900699)
dual specificity tyrosine phosphorylation regulated kinase 1B [DYRK1B] (inhibitor, inhibition; pIC50 9.6; human; PMID 24900699)

Ligand: compound 68 [PMID: 24900699]